Curated chemical-gene interactions, Comparative Toxicogenomics Database
Organism: Gallus gallus

Effects on cell and tissue processes:
- [[Cadmium Chloride results in increased abundance of Cadmium] which affects amino acid metabolic process] which results in increased abundance of the compound, in Ovum (PMID 36435000)
- [[Sodium Selenite results in increased abundance of Selenium] which affects amino acid metabolic process] which results in increased abundance of the compound, in Ovum (PMID 36435000)

Compound: Isoleucine (MeSH D007532)
